Organism: Homo sapiens

Regulation collected from pathway and interaction resources:
- Transcription factors without a cited paper, each regulates transcription of [this gene product]: HNF4A [ARACNe-GTEx, KEGG, PAZAR, DoRothEA confidence D]
- Binding partners, no direction known: NCOA1 [HINT, Lit-BM-17; PMID 23975195, 15604093]; TCF7 [KEGG]

Intercellular roles and location: intracellular

Target: HNF4G
Identifier: Q14541
Protein name: Hepatocyte nuclear factor 4-gamma